Pathway: IMP biosynthesis via de novo pathway
Organism: Xylella fastidiosa (strain M23)

Class: Purine metabolism

Sub-pathway: 5-amino-1-(5-phospho-D-ribosyl)imidazole-4-carboxamide from 5-amino-1-(5-phospho-D-ribosyl)imidazole-4-carboxylate
Step 1 of 2: Phosphoribosylaminoimidazole-succinocarboxamide synthase, gene purC (XfasM23_0154), UniProt B2I6R9, EC 6.3.2.6
  5-amino-1-(5-phospho-D-ribosyl)imidazole-4-carboxylate + L-aspartate + ATP = (2S)-2-[5-amino-1-(5-phospho-beta-D-ribosyl)imidazole-4-carboxamido]succinate + ADP + phosphate + 2 H(+) [RHEA:22628]
  Evidence for the pathway: by sequence model

Sub-pathway: 5-formamido-1-(5-phospho-D-ribosyl)imidazole-4-carboxamide from 5-amino-1-(5-phospho-D-ribosyl)imidazole-4-carboxamide (10-formyl THF route)
Step 1 of 1: Bifunctional purine biosynthesis protein PurH, gene purH (XfasM23_0876), UniProt B2I4L7, EC 2.1.2.3, 3.5.4.10
  (6R)-10-formyltetrahydrofolate + 5-amino-1-(5-phospho-beta-D-ribosyl)imidazole-4-carboxamide = 5-formamido-1-(5-phospho-D-ribosyl)imidazole-4-carboxamide + (6S)-5,6,7,8-tetrahydrofolate [RHEA:22192]
  IMP + H2O = 5-formamido-1-(5-phospho-D-ribosyl)imidazole-4-carboxamide [RHEA:18445]
  Evidence for the pathway: by sequence model

Sub-pathway: IMP from 5-formamido-1-(5-phospho-D-ribosyl)imidazole-4-carboxamide
Step 1 of 1: Bifunctional purine biosynthesis protein PurH, gene purH (XfasM23_0876), UniProt B2I4L7, EC 2.1.2.3, 3.5.4.10
  (6R)-10-formyltetrahydrofolate + 5-amino-1-(5-phospho-beta-D-ribosyl)imidazole-4-carboxamide = 5-formamido-1-(5-phospho-D-ribosyl)imidazole-4-carboxamide + (6S)-5,6,7,8-tetrahydrofolate [RHEA:22192]
  IMP + H2O = 5-formamido-1-(5-phospho-D-ribosyl)imidazole-4-carboxamide [RHEA:18445]
  Evidence for the pathway: by sequence model
